Organism: Mycobacterium tuberculosis (strain ATCC 25177 / H37Ra)

Member: Peroxynitrite isomerase 2, gene MRA_0823, UniProt A5U0K2, EC 5.99.-.-
  peroxynitrite => nitrate [RHEA:63116]
  Cofactors: heme b
  Function: Heme-binding protein able to scavenge peroxynitrite and to protect free L-tyrosine against peroxynitrite-mediated nitration, by acting as a peroxynitrite isomerase that converts peroxynitrite to nitrate. Therefore, this protein likely plays a role in peroxynitrite sensing and in the detoxification of reactive nitrogen and oxygen species (RNS and ROS, respectively). Is able to bind nitric oxide (NO) in vitro, but may act as a sensor of peroxynitrite levels in vivo.
  Evidence for the pathway: by sequence model
Member: Peroxynitrite isomerase 1, gene MRA_2745, UniProt A5U669, EC 5.99.-.-
  peroxynitrite => nitrate [RHEA:63116]
  Cofactors: heme b
  Function: Heme-binding protein able to scavenge peroxynitrite and to protect free L-tyrosine against peroxynitrite-mediated nitration, by acting as a peroxynitrite isomerase that converts peroxynitrite to nitrate. Therefore, this protein likely plays a role in peroxynitrite sensing and in the detoxification of reactive nitrogen and oxygen species (RNS and ROS, respectively). Is able to bind nitric oxide (NO) in vitro, but may act as a sensor of peroxynitrite levels in vivo.
  Evidence for the pathway: by sequence model

Pathway: Nitrogen metabolism in Mycobacterium tuberculosis (strain ATCC 25177 / H37Ra).
